chrysoeriol biosynthesis

Source: MetaCyc pathway diagram

Processes:
1. SAM + luteolin => SAH + chrysoeriol + H+
   catalysed by: phenylpropanoid/flavonoid 3'-O-methyltransferase; AT4G26220; phenylpropanoid and flavonoid O-methyltransferase; flavonol 3'-O-methyltransferase

Identifier: PWY-6232
